Text mining of the figure suggests these Homo sapiens genes: COL6A1, COL6A2, COL6A3, COL6A5, COL6A6, COL7A1, COL8A1, COL8A2, COL9A1, COL9A2, COL9A3, COL10A1, COL11A1, COL11A2, COL12A1, COL13A1, COL14A1, COL15A1, COL16A1, COL17A1, COL18A1, COL19A1, COL20A1, COL21A1, COL22A1, COL23A1, COL24A1, COL25A1, COL26A1, COL27A1, COL28A1, COL1A1, COL1A2, COL4A1, COL4A2, COL4A3, COL4A4, COL4A5, COL4A6, COL5A1, COL5A2, COL5A3, LOX, ERVK-8, ERVK-10, ERVK-9, ERVK-21, ERVK-18, ERVK-25, ERVK-24, ERVK-19

Caption: A. Collagen synthesis pathway. Secretion of pro-collagen and self-assembly is followed by the cleavage of the N- and C-termini of the pro-collagen trimer. The resulting collagen monomers are released in the extracellular matrix, aggregate into collagen fibrils and form covalent crosslinks, leading to collagen fibers formation. B. Mechanism of collagen crosslinking. Lysyl oxidase (LOX) catalyses collagen cross-linking.[]
Paper: Molecular Probes for Imaging Fibrosis and Fibrogenesis. Pauline Désogère, et al. Chemistry. 2019 Jan 24;25(5):1128-1141. PMC6542638, F4
Pathway figure: Molecular Probes for Imaging Fibrosis and Fibrogenesis
